Caption: RAS Network: cross-links in hypertrophy. The cardiac hypertrophic response implicates signal transduction pathways initiated by ligand-stimulated membrane-bound receptors (RTKs, GPCRs) and biomechanical stress sensors (integrins). Various signaling effectors interact with the RAS/MEK/MAPK pathway. GPCR receptors activate RAS proteins through EPAC, induce release of internal Ca2+ stores and elicit pathological hypertrophy through calcineurin/NFAT. GPCRs also act through ERK activation. GSK3 kinase negatively regulates NFAT and, in turn, is inactivated by the PI3K-AKT pathway stimulated by RAS. Stimuli acting on integrins prompt cardiac hypertrophy through FAK activation and considerable cross-talk with RTK-mediated signaling. In addition, PAK regulates RAF1 activity. All these pathways converge on the modulation of transcriptional factors (MEF2, JUN and GATA4), which induce the expression of genes of the hypertrophic program.
Paper: Signaling to Cardiac Hypertrophy: Insights from Human and Mouse RASopathies. Valentina Sala, et al. Mol Med. 2012;18(1):938-947. PMC3459479, Figure 2
Pathway figure: RAS Network: cross-links in hypertrophy
